One subsystem of Published model iMP429_fixed, a genome-scale metabolic model of an organism that the file does not name: 4 reactions and 3 genes.
The model file names no subsystems; reactions are grouped by the subsystem or pathway that their identifiers have in BiGG, VMH, KEGG or MetaCyc, so a group may be only a fragment of its pathway.

- ATP(4-) + L-Lysine + UDP-N-acetylmuramoyl-L-alanyl-D-glutamate -> ADP + 2 H+ + phosphate + UDP N acetylmuramoyl L alanyl D glutamyl L lysine in the cytosol. UDP N acetylmuramoyl L alanyl D glutamate lysine synthetase alpha glutamate (EC 6.3.2.7), encoded by stu1254.
- D-Alanyl-D-alanine + ATP(4-) + UDP N acetylmuramoyl L alanyl D glutamyl L lysine -> ADP + phosphate + UDP N acetylmuramoyl L alanyl D glutamyl L lysyl D alanyl D alanine in the cytosol. UDP N acetylmuramoyl L alanyl D glutamyl L lysyl D alanyl D alanine synthetase alpha glutamate (EC 6.3.2.10), encoded by stu1576.
- UDP N acetylmuramoyl L alanyl D glutamyl L lysyl D alanyl D alanine + Undecaprenyl phosphate -> Undecaprenyl-diphospho-N-acetylmuramoyl-L-alanyl-D-glutamyl-L-lysyl-D-alanyl-D-alanine + UMP in the cytosol. phospho N acetylmuramoyl pentapeptide transferase alpha glutamate (EC 2.7.8.13), no gene assigned.
- Undecaprenyl-diphospho-N-acetylmuramoyl-L-alanyl-D-glutamyl-L-lysyl-D-alanyl-D-alanine + UDP-N-acetyl-D-glucosamine -> H+ + Undecaprenyl-diphospho-N-acetylmuramoyl-(N-acetylglucosamine)-L-alanyl-D-glutamyl-L-lysyl-D-alanyl-D-alanine + UDP in the cytosol. UDP N acetylglucosamine N acetylmuramyl pentapeptide pyrophosphoryl undecaprenol N acetylglucosamine transferase (EC 2.4.1.227), encoded by stu0732.

Genes: stu1254, stu0732, stu1576

Subsystem: Peptidoglycan Metabolism